ZFP92 (ZFP92 zinc finger protein)
Homo sapiens, CollecTRI2

Regulator class: DNA-binding transcription factor
Content: signed links from curated resources and from text mining of abstracts (ExTRI2); counts in brackets are statements of an increase or a decrease

Repressed targets (1):
- CAPN11 (calpain 11): ExTRI2; PMID 37155670

Targets with no sign in the literature, given a positive sign by the database's default rules (2):
- ACACB (acetyl-CoA carboxylase beta): ExTRI2; PMID 37155670
- MAFB (MAF bZIP transcription factor B): ExTRI2; PMID 37155670
